Pentose and glucuronate interconversion in Tolumonas auensis (strain DSM 9187 / NBRC 110442 / TA 4)

Class: Carbohydrate metabolism

Member: Mannonate dehydratase, gene uxuA (Tola_2884), UniProt C4LCH1, EC 4.2.1.8
  D-mannonate = 2-dehydro-3-deoxy-D-gluconate + H2O [RHEA:20097]
  Cofactors: Fe(2+), Mn(2+)
  Function: Catalyzes the dehydration of D-mannonate.
  Evidence for the pathway: by sequence model
